MNXR205887: reaction in the MetaNetX namespace

Reaction: Phosphatidylcholine + cholesterol = cholesterol ester + 1-(9Z-octadecenoyl)-sn-glycero-3-phosphocholine
Not balanced or not checked.
Compounds:
- Phosphatidylcholine (MNXM1564056; vmhM:pchol_hs), C10H18NO8P*2, charge 0, SMILES [*]C(=O)OCC(COP(=O)([O-])OCC[N+](C)(C)C)OC([*])=O
- cholesterol (MNXM726122; chebi:16113), C27H46O, charge 0, SMILES CC(C)CCC[C@@H](C)[C@H]1CC[C@H]2[C@@H]3CC=C4C[C@@H](O)CC[C@]4(C)[C@H]3CC[C@]12C
- cholesterol ester (MNXM1564118; vmhM:xolest2_hs), C28H45O2*, charge 0, SMILES [*]C(=O)O[C@H]1CC[C@@]2(C)C(=CC[C@H]3[C@@H]4CC[C@H]([C@H](C)CCCC(C)C)[C@@]4(C)CC[C@@H]32)C1
- 1-(9Z-octadecenoyl)-sn-glycero-3-phosphocholine (MNXM728252; chebi:28610), C26H52NO7P, charge 0, SMILES CCCCCCCC/C=C\CCCCCCCC(=O)OC[C@@H](O)COP(=O)([O-])OCC[N+](C)(C)C

The same reaction in each source database:
- VMH LCAT11e: cholesterol + Phosphatidylcholine => cholesterol ester + 1-Oleoylglycerophosphocholine (Delta 9)
